hexanoylcarnitine
Rattus norvegicus, Comparative Toxicogenomics Database, MeSH C061301

Effects on cell and tissue processes:
- [Amiodarone affects carnitine metabolic process] which results in decreased abundance of hexanoylcarnitine, in Serum (PMID 32084307)
- [Amiodarone affects carnitine metabolic process] which results in increased abundance of hexanoylcarnitine, in Liver (PMID 32084307)
- [Cisplatin affects carnitine metabolic process] which results in decreased abundance of hexanoylcarnitine, in Serum (PMID 39182635)
- [colistinmethanesulfonic acid affects carnitine metabolic process] which results in decreased abundance of hexanoylcarnitine, in Kidney (PMID 35189178)
- [colistinmethanesulfonic acid affects carnitine metabolic process] which results in increased abundance of hexanoylcarnitine, in Liver (PMID 35189178)
- [Indomethacin affects carnitine metabolic process] which results in increased abundance of hexanoylcarnitine, in Liver (PMID 36868495)
- [nonylphenol affects fatty acid metabolic process] which results in increased abundance of hexanoylcarnitine, in Urine (PMID 29641977)
- [nonylphenol affects fatty acid metabolic process] which results in increased abundance of hexanoylcarnitine, in Serum (PMID 29641977)
